PENICILLIN (cpd27778) in ModelSEED biochemistry

formula C9H10N2O4RS, charge -1; SMILES *C(=O)N[C@@H]1C(=O)N2[C@@H]1SC(C)(C)[C@@H]2C(=O)[O-]

MetaCyc PENICILLIN

Formed in:
- H2O [inside] + ATP [inside] + PENICILLIN [inside] => ADP [inside] + Phosphate [inside] + H+ [inside] + PENICILLIN [outside] (rxn58672)
Consumed in:
- H2O + PENICILLIN <=> 6-Aminopenicillanate + Carboxylates (rxn20507, EC 3.5.1.11)